Fibrotic response of trabecular meshwork cells to TGFB3 and ENPP2 in aqueous humor
Homo sapiens pathway, WikiPathways WP5545
Classified as: transforming growth factor-beta signaling pathway; glaucoma; signaling pathway; trabecular meshwork cell

This pathway visualises the potential mechanisms of TGF-β3-mediated ENPP2 (or ATX) expression and fibrotic changes in HTM cells. This pathway was created using the PFOCR project, based on these results.

How the pathway is wired (the order is not curated; it follows the arrows of the diagram):
1. TGFB3 stimulates TGFB1
2. TGFB3 stimulates TGFB2
3. TGFB3 stimulates (MAPK8, MAPK9, MAPK10)
4. TGFB3 stimulates STAT3
5. TGFB2 stimulates SMAD3
6. SMAD3 stimulates ENPP2
7. ENPP2 stimulates LPA
8. LPA stimulates RHO
9. RHO stimulates (FN1, CCN2, COL1A1, ACTA2)
10. (FN1, CCN2, COL1A1, ACTA2) stimulates Intraocular pressure
11. (MAPK8, MAPK9, MAPK10) stimulates ENPP2
12. STAT3 stimulates ENPP2
13. SIS3 -| SMAD3

Members (16): FN1, ENPP2, SIS3, TGFB3, STAT3, LPA, RHO, MAPK8, MAPK9, MAPK10, CCN2, COL1A1, ACTA2, TGFB1, TGFB2, SMAD3

Diagram labels: JNK consists of 10 isoforms: JNK1 (4 isoforms)-> MAPK8 JNK2 (four isoforms)-> MAPK9 JNK3 (two isoforms)-> MAPK10
Notes on components:
- FN1: "Fibronectin" originally
- FN1: "Fibronectin exists as a protein dimer, consisting of two nearly identical monomers linked by a pair of disulfide bonds." Source: Wikipedia, https://en.wikipedia.org/wiki/Fibronectin
- ENPP2: alternative name: ATX
- TGFB3: OCR lexicon match: TGF-B3
- STAT3: OCR lexicon match: STAT3
- LPA: OCR lexicon match: LPA
- RHO: OCR lexicon match: RHO
- MAPK8: OCR lexicon match: JNK
- MAPK9: OCR lexicon match: JNK
- MAPK10: OCR lexicon match: JNK
- CCN2: alternative name: CTGF
- COL1A1: OCR lexicon match: COL1A1
- ACTA2: "α-SMA" originally
- TGFB1: OCR lexicon match: TGF-B1
- TGFB2: OCR lexicon match: TGF-B2
- SMAD3: OCR lexicon match: SMAD3
References:
- Liu M et al. (2022) Fibrotic Response of Human Trabecular Meshwork Cells to Transforming Growth Factor-Beta 3 and Autotaxin in Aqueous Humor. Biomolecules. PMID 36139071